D-galacturonate degradation II

Organisms with evidence: Agrobacterium fabrum str. C58, Pseudomonas syringae, Acinetobacter baylyi ADP1, Haloferax volcanii, Caulobacter vibrioides CB15, Saccharolobus solfataricus
Source: MetaCyc
The source copy stores no step order; order and directions below are inferred from shared metabolites.

Reaction steps:
1. β-D-galacturonate + NAD+ => D-galactaro-1,5-lactone + NADH + H+ (EC 1.1.1.203; URONATE-DEHYDROGENASE-RXN)
   enzyme: D-galacturonate dehydrogenase [Agrobacterium tumefaciens], encoded by udh (Atu3143)
   enzyme: D-galacturonate dehydrogenase [Pseudomonas syringae], encoded by udh (PSPTO_1053); inhibited by NADH (competitive), adenine, AMP, ADP, cyclic-AMP, NADPH, adenosine, N-ethylmaleimide, Hg2+, ATP, p-chloromercuribenzoate
2. D-galactaro-1,5-lactone => D-galactaro-1,4-lactone (EC 5.4.1.4; RXN-15901)
   enzyme: D-galactarolactone isomerase [Agrobacterium tumefaciens], encoded by gli (Atu3138)
3. D-galactaro-1,4-lactone => 5-dehydro-4-deoxy-D-glucarate + H+ (EC 5.5.1.27; RXN-15902)
   enzyme: D-galactarolactone cycloisomerase [Agrobacterium tumefaciens], encoded by gci (Atu3139); cofactors: Mg2+
4. H+ + 5-dehydro-4-deoxy-D-glucarate => CO2 + H2O + 2,5-dioxopentanoate (EC 4.2.1.41; 4.2.1.41-RXN)
   enzyme: 5-dehydro-4-deoxy-D-glucarate dehydratase [Acinetobacter sp. ADP1], encoded by kdgD (ACIAD0130)
   enzyme: 5-dehydro-4-deoxy-D-glucarate dehydratase, gene not recorded; inhibited by iodoacetamide, iodoacetate, p-chloromercuriphenylsulfonate
5. 2,5-dioxopentanoate + H2O + NADP+ => 2-oxoglutarate + NADPH + 2 H+ (EC 1.2.1.26; 25-DIOXOVALERATE-DEHYDROGENASE-RXN)
   enzyme: α-ketoglutarate semialdehyde dehydrogenase [Haloferax volcanii], encoded by HVO_B0039
   enzyme: 2,5-dioxovalerate dehydrogenase [Caulobacter crescentus], encoded by xylA (A0A0H3C801)
   enzyme: 2,5-dioxopentanoate dehydrogenase [Sulfolobus solfataricus], encoded by dopDH (SSO3117)
   enzyme: α-ketoglutaric semialdehyde dehydrogenase, encoded by lhpG (Q88NF5)
   enzyme: α-ketoglutarate semialdehyde dehydrogenase [Acinetobacter sp. ADP1], encoded by ACIAD0131

Genes (9): udh, gli, gci, kdgD, HVO_B0039, xylA, dopDH, lhpG, ACIAD0131

Identifier: PWY-6486
Synonyms: α-ketoglutarate pathway
Pathway class: D-Galacturonate Degradation
Part of: superpathway of microbial D-galacturonate and D-glucuronate degradation
Expected taxonomic range: Bacteria
Key reactions: D-galacturonate dehydrogenase
